Possible Homo sapiens genes, matched automatically to the figure's text: THRB

Caption: Summary of gene expression responses to pterostilbene in the sulfur metabolism pathway. Methionine biosynthetic pathway and corresponding genes are based on Thorsen et al. [66] and the Saccharomyces Genome Database [25]. Genes shown in boldface in the pathway are those affected by pterostilbene. The up- and down-regulated genes were indicated by arrows, (↑) and (↓).
Paper: Identification of molecular pathways affected by pterostilbene, a natural dimethylether analog of resveratrol. Zhiqiang Pan, et al. BMC Med Genomics. 2008;1:7-7. PMC2330146, F2
Pathway figure: Summary of gene expression responses to pterostilbene in the sulfur metabolism pathway
